MNXR160048: O antigen group O:58 flippase

Reaction: Cytoplasmic O antigen group O:58 repeat unit on undecaprenyl diphosphate carrier (MNXM1094377) [side 1] = Cytoplasmic O antigen group O:58 repeat unit on undecaprenyl diphosphate carrier (MNXM1094377) [side 2]
Mass and charge balanced. Transport between compartments.
Compounds:
- Cytoplasmic O antigen group O:58 repeat unit on undecaprenyl diphosphate carrier (MNXM1094377; biggM:udcdpglcnac_a1_3_quinac_a1_3_glcnac_b1_6_quinac)

The same reaction in each source database:
- BiGG OA58F (O antigen group O:58 flippase): Cytoplasmic O antigen group O:58 repeat unit on undecaprenyl diphosphate carrier [periplasm] = Cytoplasmic O antigen group O:58 repeat unit on undecaprenyl diphosphate carrier [cytosol]
